Pathway: steroid biosynthesis
Organism: Mycobacterium tuberculosis (strain ATCC 25618 / H37Rv)

Class: Lipid metabolism

Member: KsdD-like steroid dehydrogenase Rv0785, gene Rv0785, UniProt P71838, EC 1.3.99.-
  Cofactors: FAD
  Function: Able to catalyze the elimination of the C-1 and C-2 hydrogen atoms of the A-ring from the polycyclic ring structure of 3-ketosteroids.
Member: 3 beta-hydroxysteroid dehydrogenase/Delta 5-->4-isomerase, gene Rv1106c, UniProt P9WQP7, EC 1.1.1.145, 5.3.3.1
  a 3beta-hydroxy-Delta(5)-steroid + NAD(+) = a 3-oxo-Delta(5)-steroid + NADH + H(+) [RHEA:24076] PMID:17630785
  cholesterol + NAD(+) => cholest-5-en-3-one + NADH + H(+) [RHEA:35459] PMID:17630785
  pregnenolone + NAD(+) => pregn-5-ene-3,20-dione + NADH + H(+) [RHEA:43924] PMID:17630785
  3beta-hydroxyandrost-5-en-17-one + NAD(+) => androst-5-ene-3,17-dione + NADH + H(+) [RHEA:43932] PMID:17630785
  a 3-oxo-Delta(5)-steroid = a 3-oxo-Delta(4)-steroid [RHEA:14709] PMID:17630785
  cholest-5-en-3-one => cholest-4-en-3-one [RHEA:32187] PMID:17630785
  pregn-5-ene-3,20-dione => progesterone [RHEA:43928] PMID:17630785
  androst-5-ene-3,17-dione => androst-4-ene-3,17-dione [RHEA:43936] PMID:17630785
  Regulation: Inhibited by EDTA, zinc, silver, copper, and activated by magnesium and calcium. A competitive inhibition is observed with NAD at concentrations higher than 5.6 mM, and with trilostane (3,17-dihydroxy-4,5-epoxyandrost-2-ene-2-carbonitrile).
  Location: Cytoplasm
Member: 3-ketosteroid-9-alpha-monooxygenase, ferredoxin reductase component, gene hmp (Rv3571), UniProt P9WJ93, EC 1.14.15.30
  androsta-1,4-diene-3,17-dione + 2 reduced [2Fe-2S]-[ferredoxin] + O2 + 2 H(+) = 9alpha-hydroxyandrosta-1,4-diene-3,17-dione + 2 oxidized [2Fe-2S]-[ferredoxin] + H2O [RHEA:32199] PMID:19234303, PMID:21987574
  Cofactors: FAD, [2Fe-2S] cluster
  Evidence for the pathway: curator inference (PMID:19234303)
Member: Flavin-dependent monooxygenase, oxygenase subunit HsaA, gene hsaA (Rv3570c), UniProt P9WJA1, EC 1.14.14.12
  3-hydroxy-9,10-secoandrosta-1,3,5(10)-triene-9,17-dione + FMNH2 + O2 => 3,4-dihydroxy-9,10-secoandrosta-1,3,5(10)-triene-9,17-dione + FMN + H2O + H(+) [RHEA:31731] PMID:20448045
  3,17-dihydroxy-9,10-secoandrost-1,3,5(10)-triene-9-one + FMNH2 + O2 => 3,4,17-trihydroxy-9,10-secoandrost-1,3,5(10)-triene-9-one + FMN + H2O + H(+) [RHEA:45988] PMID:20448045
  Function: Catalyzes the o-hydroxylation of 3-hydroxy-9,10-secoandrosta-1,3,5(10)-triene-9,17-dione (3-HSA) to 3,4-dihydroxy-9,10-secoandrosta-1,3,5(10)-triene-9,17-dione (3,4-DHSA) in the catabolism of cholesterol. Can also use 3,17-dihydroxy-9,10-seconandrost-1,3,5(10)-triene-9-one (3,17-DHSA), but it has higher specificity for 3-HSA than for 3,17-DHSA. Can use either FADH(2) or FMNH(2) as flavin cosubstrate. Also catalyzes the o-hydroxylation of a range of p-substituted phenols to generate the corresponding catechols.
Member: Flavin-dependent monooxygenase, reductase subunit HsaB, gene hsaB (Rv3567c), UniProt P9WND9, EC 1.5.1.36
  a reduced flavin + NAD(+) = an oxidized flavin + NADH + 2 H(+) [RHEA:31303]
Member: 4,5:9,10-diseco-3-hydroxy-5,9,17-trioxoandrosta-1(10),2-diene-4-oate hydrolase, gene hsaD (Rv3569c), UniProt P9WNH5, EC 3.7.1.17, 3.7.1.8
  (1E,2Z)-3-hydroxy-5,9,17-trioxo-4,5:9,10-disecoandrosta-1(10),2-dien-4-oate + H2O = 3-[(3aS,4S,7aS)-7a-methyl-1,5-dioxo-octahydro-1H-inden-4-yl]propanoate + (2Z,4Z)-2-hydroxyhexa-2,4-dienoate + H(+) [RHEA:32035] PMID:19875455
  2,6-dioxo-6-phenylhexa-3-enoate + H2O = 2-oxopent-4-enoate + benzoate + H(+) [RHEA:17161] PMID:19875455
Member: 3-ketosteroid-9-alpha-monooxygenase, oxygenase component, gene kshA (Rv3526), UniProt P71875, EC 1.14.15.30
  androsta-1,4-diene-3,17-dione + 2 reduced [2Fe-2S]-[ferredoxin] + O2 + 2 H(+) => 9alpha-hydroxyandrosta-1,4-diene-3,17-dione + 2 oxidized [2Fe-2S]-[ferredoxin] + H2O [RHEA:32199] PMID:19234303, PMID:21987574
  androst-4-ene-3,17-dione + NADH + O2 + H(+) => 9alpha-hydroxy-androst-4-ene-3,17-dione + NAD(+) + H2O [RHEA:45968] PMID:19234303, PMID:21987574
  3-oxochol-4-en-22-oate + NADH + O2 + H(+) => 9alpha-hydroxy-3-oxochol-4-en-22-oate + NAD(+) + H2O [RHEA:45972] PMID:21987574
  3-oxochola-1,4-dien-22-oate + NADH + O2 + H(+) => 9alpha-hydroxy-3-oxochola-1,4-dien-22-oate + NAD(+) + H2O [RHEA:45976] PMID:21987574
  3-oxochol-4-en-22-oyl-CoA + NADH + O2 + H(+) => 9alpha-hydroxy-3-oxochol-4-en-22-oyl-CoA + NAD(+) + H2O [RHEA:45980] PMID:21987574
  3-oxochola-1,4-dien-22-oyl-CoA + NADH + O2 + H(+) => 9alpha-hydroxy-3-oxochola-1,4-dien-22-oyl-CoA + NAD(+) + H2O [RHEA:45984] PMID:21987574
  Cofactors: [2Fe-2S] cluster, Fe cation
  Function: Involved in the degradation of cholesterol. Catalyzes the introduction of a 9a-hydroxyl moiety into 1,4-androstadiene-3,17-dione (ADD) to yield the 9alpha-hydroxy-1,4-androstadiene-3,17-dione (9OHADD) intermediate which spontaneously form 3-hydroxy-9,10-seconandrost-1,3,5(10)-triene-9,17-dione (HSA) via the meta-cleavage of ring B with concomitant aromatization of ring A. KSH is also able to use 4-androstene-3,17-dione (AD), 3-oxo-23,24-bisnorcholesta-4-en-22-oate (4-BNC), 3-oxo-23,24-bisnorcholesta-1,4-dien-22-oate (1,4-BNC), 3-oxo-23,24-bisnorcholesta-4-en-22-oyl-coenzyme A thioester (4-BNC-CoA) and 3-oxo-23,24-bisnorcholesta-1,4-dien-22-oyl-coenzyme A thioester (1,4-BNC-CoA) as substrates.
  Evidence for the pathway: curator inference (PMID:19234303)
